albireticulone A, Albireticulene, Iso-albireticulene, Albiretriene and 1 more biosynthetic gene cluster from Streptomyces albireticuli NRRL B-1670 (MIBiG BGC0002908)

Organism: Streptomyces albireticuli NRRL B-1670 (NCBI taxon 1940)
Biosynthetic class: terpene, Diterpene (precursor GGPP; prenyltransferases albG; synthases albS)
Locus: NSJV01000319.1, positions 14819-21286. Evidence linking the locus to the compound: Heterologous expression [doi:10.1021/jacs.3c09446]
Annotation: completeness complete, quality high, entry retired (validation failed).

Compounds
- albireticulone A: C20H32O, 288.2453 Da; class Diterpenoid; SMILES [H]C1(C)CC[C@@]2([H])[C@@](/C=C(C)/CCC1=O)([H])[C@@](C(C)=C)([H])CC[C@@]2(C)[H]; structure evidence: NMR [doi:10.1021/jacs.3c09446]
- Albireticulene: C20H32, 272.2504 Da; class Diterpenoid; SMILES C/C1=C\CC/C(C)=C/[C@]2([H])[C@@](C(C)=C)([H])CC[C@]([H])(C)[C@@]2([H])CC1; structure evidence: NMR [doi:10.1016/j.chempr.2022.12.006]
- Iso-albireticulene: C20H32, 272.2504 Da; class Diterpenoid; SMILES C=C1CC[C@@]2([H])[C@@](/C=C(C)/CCC1)([H])[C@@](C(C)=C)([H])CC[C@@]2(C)[H]; structure evidence: NMR [doi:10.1021/jacs.3c09446]
- Albiretriene: C20H32, 272.2504 Da; class Diterpenoid; SMILES C=C[C@@]1(C)CC[C@@]2([H])[C@@]([C@H]1C(C)=C)([H])[C@@](C(C)=C)([H])CC[C@@]2(C)[H]; structure evidence: Chemical derivatisation [doi:10.1021/jacs.3c09446]
- Albiretol: C20H34O, 290.2610 Da; class Diterpenoid; SMILES [H][C@]1(C)CC[C@](C(C)=C)([H])[C@]([C@H]2C(C)=C)([H])[C@]1([H])CC[C@]2(C)CCO; structure evidence: NMR [doi:10.1021/jacs.3c09446]

Annotated genes
- albG (CK936_16340): GGPP synthase
- albS (CK936_16330): eunicellane terpene synthase
- albU (CK936_16325): Eunicellane epimerase
- albP1 (CK936_16320): Cytochrome P450
- albP2 (CK936_16315-CK936_16310): Cytochrome P450

Enzyme order: albG -> albS -> albU -> albP1 => albireticulone A ([H]C1(C)CC[C@@]2([H])[C@@](/C=C(C)/CCC1=O)([H])[C@@](C(C)=C)([H])CC[C@@]2(C)[H]) [doi:10.1021/jacs.3c09446]

References: doi:10.1021/jacs.3c09446, doi:10.1016/j.chempr.2022.12.006